Ortholog: spectinabilin polyketide synthase system NorC
KEGG ortholog K23749
Symbol: norC
EC: 2.3.1.290

## Functional classification
KEGG Orthology (KO) > Brite Hierarchies > Protein families: metabolism > Polyketide biosynthesis proteins
Enzymes > 2. Transferases > 2.3  Acyltransferases > 2.3.1  Transferring groups other than aminoacyl groups > 2.3.1.290  spectinabilin polyketide synthase system
Polyketide biosynthesis proteins > Polyketide synthase (PKS) > Modular type I PKS > cis-AT PKS > Spectinabilin PKS

## Cross-references
COG: COG3321

## References
Traitcheva N et al. Non-colinear polyketide biosynthesis in the aureothin and neoaureothin pathways: an evolutionary perspective. Chembiochem 8:1841-9 (2007) doi:10.1002/cbic.200700309
